GRIN1 (Homo sapiens): relations recorded in Comparative Toxicogenomics Database
Gene-to-gene relations here were derived automatically, often by joining two papers through a shared chemical. They need not mean that one gene acts on the other.

GRIN1 has its expression controlled by BDNF [PMID 33713149]; GDNF [PMID 33713149]; NFKB1 [PMID 18280257]; RELA [PMID 18280257]; TGFB3 [PMID 33713149].
GRIN1 is affected by (S)-colchicine [PMID 34748853]; 17beta-estradiol [PMID 34748853]; 2-methylcholine [PMID 21179406]; 3',5'-cyclic AMP [PMID 33713149]; 4,4'-sulfonyldiphenol [PMID 34748853]; Aflatoxin B2 alpha [PMID 30157460]; Arsenic [PMID 36861143]; Glyphosate [PMID 30907447, 34748853]; L-ascorbic acid [PMID 33713149]; Nor-9-carboxy-delta9-THC [PMID 30521419]; acrylamide [PMID 32763439]; aflatoxin B1 [PMID 27153756, 34748853]; all-trans-retinoic acid [PMID 18280257, 31600526]; aristolochic acid A [PMID 33212167]; arsenite(3-) [PMID 23974009]; benzo[a]pyrene [PMID 27901495, 30157460]; bisphenol A [PMID 24820113, 25181051, 32156529, 32629208, 34748853, 37372067]; cocaine [PMID 11801363, 12787079, 16363995, 19474322, 20600170]; cyclosporin A [PMID 27989131]; cypermethrin [PMID 36063984]; dizocilpine maleate [PMID 19224577, 19788891]; excitatory amino acid agonist; fenvalerate [PMID 34748853]; fumonisin B1 [PMID 34748853]; gabapentin [PMID 34748853].
GRIN1 is affected by genistein [PMID 25136773]; hydroxyurea [PMID 34748853]; imipramine [PMID 34748853]; lead(0) [PMID 12480136, 28903495, 31636367]; lithium chloride [PMID 19285052, 34748853]; methapyrilene [PMID 30157460]; ochratoxin A [PMID 29098329, 34748853]; semicarbazide [PMID 19788891]; sulfadiazine [PMID 34748853]; testosterone [PMID 33359661]; urethane [PMID 11812690].
GRIN1 is in a complex with GRIN2A [PMID 14681455, 18184566, 19793963, 22246434, 24386575, 25556790 and 1 more].